Vps54 mouse PMID:23708095
GO-CAM causal activity model. Organism: Mus musculus.

Activities:
1. activity of Vps54 [PMID 23708095]
   part of: vesicle-mediated transport [PMID 23708095]
2. activity of Vps54 [PMID 23708095]
   part of: protein targeting to vacuole [PMID 23708095]
3. activity of Vps54 [PMID 23708095]
   part of: protein localization to cell surface [PMID 23708095]

Gene products: Vps54